MNXR183103: UDP-N-acetyl-D-glucosamine:poly(ribitol-phosphate)acetylglucosaminyltransferase

Reaction: UDP (MNXM1102128) + (GlcNAc)1(Rib-ol)1(*)2(P)1 (MNXM174078) = UDP-N-acetyl-alpha-D-glucosamine (MNXM1104529) + (Rib-ol)1(*)2(P)1 (MNXM174173)
Not balanced or not checked.
Compounds:
- UDP (MNXM1102128; chebi:58223), C9H11N2O12P2, charge -3, SMILES O=C1C=CN([C@@H]2O[C@H](COP(=O)([O-])OP(=O)([O-])[O-])[C@@H](O)[C@H]2O)C(=O)N1
- (GlcNAc)1(Rib-ol)1(*)2(P)1 (MNXM174078; seedM:cpd21689)
- UDP-N-acetyl-alpha-D-glucosamine (MNXM1104529; chebi:57705), C17H25N3O17P2, charge -2, SMILES CC(=O)N[C@H]1[C@@H](OP(=O)([O-])OP(=O)([O-])OC[C@H]2O[C@@H](N3C=CC(=O)NC3=O)[C@H](O)[C@@H]2O)O[C@H](CO)[C@@H](O)[C@@H]1O
- (Rib-ol)1(*)2(P)1 (MNXM174173; seedM:cpd21687)

The same reaction in each source database:
- ModelSEED rxn39639 (UDP-N-acetyl-D-glucosamine:poly(ribitol-phosphate)acetylglucosaminyltransferase): UDP-N-acetylglucosamine + (Rib-ol)1(*)2(P)1 = UDP + (GlcNAc)1(Rib-ol)1(*)2(P)1
